Relations of Homo sapiens LCT in HumanCyc, through Pathway Commons
These relations were computed from reaction records, so a cited paper may support only one of the underlying steps.

LCT catalyses a step that follows the step catalysed by B4GALT1 [PMID 6786877, 11947697]; B4GALT2 [PMID 6786877, 9405390]; LALBA [PMID 6786877, 11947697].
LCT catalyses a step that precedes the step catalysed by ACER1 [PMID 6790523]; ACER2 [PMID 6790523]; ADPGK [PMID 6786877, 12594539]; ASAH1 [PMID 6790523]; ASAH2 [PMID 6790523]; B4GALT1 [PMID 6786877, 11947697, 12594539]; B4GALT2 [PMID 6786877, 9405390, 12594539]; GALM [PMID 6786877, 12753898]; GCK [PMID 6786877, 8325892, 12594539]; H6PD [PMID 6786877, 12594539, 19804362]; HK1 [PMID 1637300, 6786877, 12594539]; HK2 [PMID 2177945, 6786877, 12594539, 21177945]; HK3 [PMID 6786877, 12594539, 21072205]; HKDC1 [PMID 6786877, 12594539]; LALBA [PMID 6786877, 11947697, 12594539]; UGCG [PMID 6790523, 8643456]; UGT8 [PMID 6790523, 9125199].
LCT controls consumption of flavonol 3-O-beta-D-glucoside [PMID 12594539].
LCT controls production of D-aldohexose [PMID 6790523]; N-acylsphingosine [PMID 6790523]; hydroxyflavan [PMID 12594539].